Type: protein
Organism: Homo sapiens

Curated causal relations that act on it:
- RAP1GDS1 (Rap1 GTPase-GDP dissociation stimulator 1) up-regulates [this protein] by binding.
  Evidence (PMID 21242305; Homo sapiens): Smggds is a guanine nucleotide exchange factor that specifically activates rhoa and [this protein]
- DRAM2 (DNA damage-regulated autophagy modulator protein 2) increases the expression of [this protein] by transcriptional regulation (indirect).
  Evidence (PMID 30755245; Homo sapiens): Here, we show that DRAM2 may act as an oncogenic regulator in non-small cell lung cancer (NSCLC). Furthermore, DRAM2 overexpression increased the expression of proteins RAC1, RHOA, [this protein], ROCK1, and decreased RHOB expression, all of which are cell migration factors.
- PAK6 (Serine/threonine-protein kinase PAK 6) down-regulates the activity of [this protein] by phosphorylation.
  Evidence (PMID 28486133; Homo sapiens): It is possible that Pak6 may directly phosphorylate [this protein] to regulate its activity. Nevertheless, our results clearly show that the kinase activity of Pak6 is required to inhibit [this protein] induced cell contraction.
- hsa-miR-493-5p (microRNA) represses the expression of [this protein] by post transcriptional regulation.
  Evidence (PMID 22057916; Homo sapiens, T-24 cell): MiR-493 is a new tumor suppressor microRNA in bladder cancer and inhibits cell motility through down-regulation of [this protein] and FZD4.

Regulated entity: RHOC
Identifier: P08134
Protein name: Rho-related GTP-binding protein RhoC